Pathway: L-ascorbate degradation
Organism: Escherichia coli O8 (strain IAI1)

Class: Cofactor degradation

Sub-pathway: D-xylulose 5-phosphate from L-ascorbate
Step 1 of 4: Probable L-ascorbate-6-phosphate lactonase UlaG, gene ulaG (ECIAI1_4425), UniProt B7M8V2, EC 3.1.1.-
  L-ascorbate 6-phosphate + H2O = 3-dehydro-L-gulonate 6-phosphate [RHEA:28803]
  Cofactors: a divalent metal cation
  Location: Cytoplasm
  Evidence for the pathway: by sequence model
Step 2 of 4: 3-keto-L-gulonate-6-phosphate decarboxylase UlaD, gene ulaD (ECIAI1_4429), UniProt B7M8V6, EC 4.1.1.85
  3-dehydro-L-gulonate 6-phosphate + H(+) = L-xylulose 5-phosphate + CO2 [RHEA:14353]
  Cofactors: Mg(2+)
  Function: Catalyzes the decarboxylation of 3-keto-L-gulonate-6-P into L-xylulose-5-P. Is involved in the anaerobic L-ascorbate utilization.
  Evidence for the pathway: by sequence model
Step 3 of 4: L-ribulose-5-phosphate 3-epimerase UlaE, gene ulaE (ECIAI1_4430), UniProt B7M9F9, EC 5.1.3.22
  L-ribulose 5-phosphate = L-xylulose 5-phosphate [RHEA:18497]
  Evidence for the pathway: by sequence model
Step 4 of 4: L-ribulose-5-phosphate 4-epimerase UlaF, gene ulaF (ECIAI1_4431), UniProt B7M9G0, EC 5.1.3.4
  L-ribulose 5-phosphate = D-xylulose 5-phosphate [RHEA:22368]
  Cofactors: Zn(2+)
  Evidence for the pathway: by sequence model
